MNXR174147: GDP-L-fucose-glycoprotein fucosyltransferase

Reaction: GDP (MNXM1103285) + an N4-{beta-D-GlcNAc-(1->2)-alpha-D-Man-(1->3)-[beta-D-GlcNAc-(1->2)-alpha-D-Man-(1->6)]-beta-D-Man-(1->4)-beta-D-GlcNAc-(1->4)-[alpha-L-Fuc-(1->6)]-beta-D-GlcNAc}-N-Asn-[protein] (MNXM148923) = GDP-beta-L-fucose (MNXM1364176) + GnGn-GP (MNXM728827)
Not balanced or not checked.
EC numbers: 2.4.1.68 (glycoprotein 6-alpha-L-fucosyltransferase)

The same reaction in each source database:
- ModelSEED rxn17611 (GDP-L-fucose-glycoprotein fucosyltransferase; 2.4.1.68-RXN.c; FucT; GDP-L-Fuc:N-acetyl-beta-D-glucosaminide alpha1->6fucosyltransferase; GDP-fucose-glycoprotein fucosyltransferase; glycoprotein 6-alpha-L-fucosyltransferase; glycoprotein fucosyltransferase; guanosine diphosphofucose-glycoprotein fucosyltransferase): GDP-beta-L-fucose + GnGn-GP = GDP + 2 H+ + N4-{N-acetyl-beta-D-glucosaminyl-(1,2)-alpha-D-mannosyl-(1,3)-[N-acetyl-beta-D-glucosaminyl-(1,2)-alpha-D-mannosyl-(1,6)]-beta-D-mannosyl-(1,4)-N-acetyl-beta-D-glucosaminyl-(1,4)-[alpha-L-fucosyl-(1,6)]-N-acetyl-beta-D-glucosaminyl}asparagine
